Organism: Mus musculus
Source: PhosphoSitePlus regulatory sites

Modified sites with a known effect (2):
- T286 phosphorylation: EEAGLACtPTDVRDV | function: activity, induced; protein degradation; protein stabilization; molecular association, regulation; ubiquitination; intracellular localization | process: cell cycle regulation; carcinogenesis, inhibited; cell growth, inhibited | protein binding: PIN1 (induced) | PMID 11124803; 11805292; 15735756; 17130121; 18606783; 35210557; 37195917; 9136925; 9832503
- T288 phosphorylation: AGLACTPtDVRDVDI | function: protein degradation | process: cell cycle regulation | PMID 15075324; 19542220

Protein: Ccnd1 (cyclin D1)
Protein type: Activator; Cell cycle regulation; Nuclear receptor co-regulator; Oncoprotein
UniProt: P25322
